retinol acetate
Homo sapiens, Comparative Toxicogenomics Database, MeSH C009166

Retinol acetate binds to protein:
- ALB (PMID 17217919)

Effects on cell and tissue processes:
- retinol acetate results in decreased calcium-dependent phospholipase A2 activity, in Synovial Fluid (PMID 3218613)
